ITGA2-ITGB1-CHAD complex
Homo sapiens, CORUM

Synonyms: integrin complex
Functions: cell adhesion
Purification: affinity chromatography technology; coimmunoprecipitation
Reference: PMID 9281592

Subunits (3):
- CHAD (chondroadherin): Chondroadherin
- ITGA2 (integrin subunit alpha 2): Integrin alpha-2
- ITGB1 (integrin subunit beta 1): Integrin beta-1
